Organism: Bacillus subtilis 168
Source: SubtiWiki

Repressed targets (13):
Operon S477-ykoP
  - S477 (new_1399409_1400187), 5'UTR of ykoP
  - ykoP (BSU_13360), unknown
- fnr (BSU_37310), transcription regulator (Crp family)
- hmp (BSU_13040), flavohemoglobin
Operon nasB-nasC-nasD-nasE-nasF
  - nasB (BSU_03320), nitrate reductase (electron transfer subunit)
  - nasC (BSU_03310), nitrate reductase (catalytic subunit)
  - nasD (BSU_03300), assimilatory nitrite reductase (subunit)
  - nasE (BSU_03290), assimilatory nitrite reductase (subunit)
  - nasF (BSU_03280), uroporphyrinogen methyltransferase
Operon ykuN-ykuO-ykuP
  - ykuN (BSU_14150), flavodoxin
  - ykuO (BSU_14160), unknown
  - ykuP (BSU_14170), flavodoxin
Operon narK-fnr
  - narK (BSU_37320), nitrite extrusion protein

Regulon: nsrR regulon
transcriptional repressor
Regulator gene: NO-dependent activator of the ResDE regulon (Fe-S NO binding site)
Locus: BSU_09380
